Reaction: GTP + DNA + H2O <-> Phosphate + GDP + DNA + DNA (SABIO-RK)

Micrococcus luteus: type I site-specific deoxyribonuclease (EC 3.1.21.3). Source: Kinetic Studies of DNA Cleavage Reactions Catalyzed by an ATP-Dependent Deoxyribonuclease on a 27-MHz Quartz-Crystal Microbalance (PMID 15709738).
  GTP + H2O + DNA => Phosphate + DNA + GDP + DNA; pH 7.9, 30 °C; Km(GTP) 7.6e-05 ± 1.4e-05 M, kcat 1900 ± 100 s^-1